yvmB regulon
Bacillus subtilis subsp. subtilis str. 168, Abasy Atlas

Regulator gene: BSU35080, transcriptional regulator for pulcherriminic acid synthesis

Activated targets (1):
- yisI (BSU10730), aspartyl-phosphate phosphatase YisI: weak evidence

Repressed targets (4):
- yvmB (BSU35080), HTH-type transcriptional regulator YvmB: weak evidence
- yvmC (BSU35070), hypothetical protein: weak evidence
- yvmA (BSU35090), MFS transporter: weak evidence
- cypX (BSU35060), cytochrome P450 CypX: weak evidence
